Reaction: H2O + 5-Fluoro-alpha-L-idopyranosyluronic acid fluoride <-> F- + alpha-L-Iduronic acid (SABIO-RK)
MetaNetX Reaction: MNXR133743

Homo sapiens: L-iduronidase (EC 3.2.1.76).
  H2O + 5-Fluoro-alpha-L-idopyranosyluronic acid fluoride => alpha-L-Iduronic acid + F-; pH 4.5, 37 °C; kcat 0.83 s^-1, concentration(5-Fluoro-alpha-L-idopyranosyluronic acid fluoride) 0.001 M
Also curated for: Homo sapiens EC 3.2.1.76 L-iduronidase (PMID 12834357).